1-(2-(2-thienyl)-2-adamantyl) morpholine
Rattus norvegicus, Comparative Toxicogenomics Database, MeSH C508955

Interactions in context:
- 1-(2-(2-thienyl)-2-adamantyl) morpholine inhibits the reaction [Soman results in decreased activity of ACHE protein] (PMID 16167315)
